Caption: Proposed mechanism of action of cisplatin and EGCG in cochlea and cancer cells. (a) Cisplatin activates STAT1 through a ROS/MAPK pathway and reduces phosphorylated (p)-STAT3. The reduction in p-STAT3/p-STAT1 ration promotes inflammation and apoptosis in the cochlea. EGCG promotes cell survival in the cochlea by inhibiting STAT1 and protecting p-STAT3, thereby increasing the p-STAT3/p-STAT1 ratio and regulating the expression Bcl-2 and other prosurvival factors. (b) Cisplatin kills cancer cells primarily by forming platinum–DNA adducts, which inhibits DNA replication. Cisplatin-induced activation of STAT1 (which contributes to survival and drug resistance) and inhibition of STAT3 (contributes a survival signal). The STAT3/STAT1 ratio and promotes apoptosis. EGCG antitumor contribution is likely produced, in part, through inhibition of p-STAT1 without affecting p-STAT3. The combination of EGCG with cisplatin leads to suppression of both STAT1 and STAT3 pathways, leading to greater cell apoptosis. MAPK, mitogen-activated protein kinase
Paper: Epigallocatechin-3-gallate, a prototypic chemopreventative agent for protection against cisplatin-based ototoxicity. Vikrant Borse, et al. Cell Death Dis. 2017 Jul;8(7):e2921. PMC5550861, F8
Pathway figure: Proposed mechanism of action of cisplatin and EGCG in cochlea and cancer cells
